Regulon: GntR regulon
Organism: Delftia acidovorans SPH-1
Source: RegPrecise 3
Regulator type: Transcription factor
Regulation mode: repressor
Size: 7 genes in 2 operons
Method: comparative genomics reconstruction; positions are relative to the first gene's start codon
Biological process: Gluconate utilization
Effector: Gluconate
Regulator family: LacI
Regulator locus tag: Daci_3760
Regulog: GntR - Comamonadaceae

Regulated operons:
Operon gntR
  Sites: TTGGGATAGCGCTATCCATG at -175 (score 6.2); TTGGGATAGCGCTATCATAA at -56 (score 6.3)
  gntR (Daci_3760): Gluconate utilization transcriptional regulator GntR, LacI family
Operon gntK-gntY-gntZ-gntX-edd-eda
  Site: TTATGATAGCGCTATCCCAA at -120 (score 6.3)
  gntK (Daci_3761): Thermoresistant gluconokinase (EC 2.7.1.12)
  gntY (Daci_3762): Predicted gluconate TRAP family transporter, DctQ subunit
  gntZ (Daci_3763): Predicted gluconate TRAP family transporter, DctM subunit
  gntX (Daci_3764): Predicted gluconate TRAP family transporter, DctP subunit
  edd (Daci_3765): 6-phosphogluconate dehydratase (EC 4.2.1.12)
  eda (Daci_3766): 2-keto-3-deoxygluconate 6-phosphate aldolase (EC 4.1.2.14)
